Lysosome biogenesis by TFEB and regulation of cytoplasmic retention via phosphorylation by MTOR or alkylation (Human)
Organism: Homo sapiens
Type: Gene Ontology causal activity model

Activities in causal order:
1. protein serine/threonine kinase activity, enabled by MTOR [PMID 22692423, PMID 35662396]
   input: TFEB [PMID 22692423, PMID 35662396]
   occurs in: cytosol [PMID 30956113]
   part of: negative regulation of protein localization to nucleus [PMID 22692423, PMID 35662396]
   provides input for step 2 (YWHAZ phosphoserine residue binding) [PMID 22692423, PMID 35662396]
2. phosphoserine residue binding, enabled by YWHAZ [PMID 35662396]
   input: TFEB [PMID 35662396]
   occurs in: cytosol [PMID 35662396]
   part of: negative regulation of protein localization to nucleus (part of negative regulation of innate immune response) [PMID 35662396]
   small-molecule inhibitor (-): itaconate(2-)
   directly positively regulates (+) step 3 (YWHAZ protein sequestering activity) [PMID 22692423, PMID 35662396]
3. protein sequestering activity, enabled by YWHAZ [PMID 35662396]
   input: TFEB [PMID 35662396]
   occurs in: cytosol [PMID 35662396]
   part of: negative regulation of protein localization to nucleus (part of negative regulation of innate immune response) [PMID 35662396]
   directly negatively regulates (-) step 4 (TFEB DNA-binding transcription factor activity) [PMID 35662396]
4. DNA-binding transcription factor activity, enabled by TFEB [PMID 22692423, PMID 35662396]
   occurs in: nucleus [PMID 22692423, PMID 35662396]
   part of: regulation of lysosome organization (part of antibacterial innate immune response) [PMID 22692423, PMID 35662396]
5. aconitate decarboxylase activity, enabled by ACOD1 [PMID 35662396]
   occurs in: mitochondrion (part of macrophage) [GO_REF:0000024]
   output: itaconate(2-) [PMID 35662396]
   part of: cellular response to lipopolysaccharide [PMID 35662396]

Gene products: ACOD1, MTOR, TFEB, YWHAZ